Class: protein

Members:
- Plasmodium falciparum histone deacetylase 1
- Plasmodium falciparum histone acetyltransferase GCN5

Target family: Chromatin modifying enzymes (Plasmodium spp.)